Ortholog: neurensin
KEGG ortholog K28393
Symbol: NRSN

## Functional classification
  KEGG Orthology (KO) > Brite Hierarchies > Protein families: signaling and cellular processes > Transporters
  Transporters > Other transporters > Accessory factors involved in transport

## Genes in model organisms
  Homo sapiens (human): NRSN1, NRSN2
  Mus musculus (house mouse): Nrsn1, Nrsn2
  Rattus norvegicus (rat): Nrsn1, Nrsn2
  Danio rerio (zebrafish): nrsn1l, nrsn1

## Cross-references
  TC: 8.A.122.1

## References
  Nagata K et al. Neurensin-1 expression in the mouse retina during postnatal development and in the cultured retinal neurons. Brain Res 1081:65-71 (2006) PMID:16696124
  Nakanishi K et al. Molecular characterization of a transport vesicle protein Neurensin-2, a homologue of Neurensin-1, expressed in neural cells. Brain Res 1081:1-8 (2006) PMID:16527258
